Receptor: SIGLEC5
Organism: Homo sapiens
Protein name: Sialic acid-binding Ig-like lectin 5

Ligands in cell-cell communication lists:
SELPLG (P-selectin glycoprotein ligand 1): listed by ConnectomeDB2025, ICELLNET v2, LIANA consensus, connectomeDB2020; plasma membrane ligand; PMID 27892504
CD24 (Signal transducer CD24): listed by ConnectomeDB2025; PMID 20351695
CD300LB (CMRF35-like molecule 7): listed by Cellinker (via LIANA)
CD300LF (CMRF35-like molecule 1): listed by Cellinker (via LIANA)
LGALS3BP (Galectin-3-binding protein): listed by ConnectomeDB2025; PMID 25320078